Organism: Homo sapiens
Source: CORUM
Cell line: striated muscle
Purification: coimmunoprecipitation; fluorescence technology
Reference: PMID 15835269

Subunits (2):
- DYSF (dysferlin): Dysferlin
- PARVB (parvin beta): Beta-parvin

Complex: Dysferlin-affixin complex
The results suggest that affixin may participate in membrane repair with dysferlin.
Functions: plasma membrane organization; skeletal muscle tissue development; striated muscle tissue development
Disease: DYSF is involved in Miyoshi myopathy (MM) and limb girdle muscular dystrophy type 2B (LGMD2B).
